RHEA:41592: 15-oxo-(5S,6R)-dihydroxy-(7E,9E,11Z,13E)-eicosatetraenoate + NADH + H(+) = 15-oxo-(5S,6R)-dihydroxy-(7E,9E,11Z)-eicosatrienoate + NAD(+)

Left side:
- 15-oxo-(5S,6R)-dihydroxy-(7E,9E,11Z,13E)-eicosatetraenoate [15-oxolipoxin A4(1−)]: CHEBI:78311; formula C20H29O5, charge -1; SMILES CCCCCC(=O)/C=C/C=C\C=C\C=C\[C@@H](O)[C@@H](O)CCCC(=O)[O-]
- NADH [NADH(2−)]: CHEBI:57945; formula C21H27N7O14P2, charge -2; SMILES NC(=O)C1=CN([C@@H]2O[C@H](COP(=O)([O-])OP(=O)([O-])OC[C@H]3O[C@@H](n4cnc5c(N)ncnc54)[C@H](O)[C@@H]3O)[C@@H](O)[C@H]2O)C=CC1
- H(+) [hydron]: CHEBI:15378; formula H, charge 1; SMILES [H+]
Right side:
- 15-oxo-(5S,6R)-dihydroxy-(7E,9E,11Z)-eicosatrienoate [13,14-dihydro-15-oxolipoxin A4(1−)]: CHEBI:78325; formula C20H31O5, charge -1; SMILES CCCCCC(=O)CC/C=C\C=C\C=C\[C@@H](O)[C@@H](O)CCCC(=O)[O-]
- NAD(+) [NAD(1−)]: CHEBI:57540; formula C21H26N7O14P2, charge -1; SMILES NC(=O)c1ccc[n+]([C@@H]2O[C@H](COP(=O)([O-])OP(=O)([O-])OC[C@H]3O[C@@H](n4cnc5c(N)ncnc54)[C@H](O)[C@@H]3O)[C@@H](O)[C@H]2O)c1
Reaction SMILES (left to right): CCCCCC(=O)/C=C/C=C\C=C\C=C\[C@@H](O)[C@@H](O)CCCC(=O)[O-].NC(=O)C1=CN([C@@H]2O[C@H](COP(=O)([O-])OP(=O)([O-])OC[C@H]3O[C@@H](N4C=NC5=C4N=CN=C5N)[C@H](O)[C@@H]3O)[C@@H](O)[C@H]2O)C=CC1.[H+]>>CCCCCC(=O)CC/C=C\C=C\C=C\[C@@H](O)[C@@H](O)CCCC(=O)[O-].NC(=O)C1=CC=C[N+]([C@@H]2O[C@H](COP(=O)([O-])OP(=O)([O-])OC[C@H]3O[C@@H](N4C=NC5=C4N=CN=C5N)[C@H](O)[C@@H]3O)[C@@H](O)[C@H]2O)=C1
Status: approved, chemically balanced.
Gene Ontology function: GO:0036185 13-lipoxin reductase activity
Cross-references: Reactome R-HSA-2161844.5

Enzymes curated in Swiss-Prot (1 proteins, 1 organisms):
- Sus scrofa (Pig): PTGR1, Prostaglandin reductase 1 (Q29073; physiological direction left-to-right; experimental; PMID:10837478, PMID:11688989)

Literature: PMID:10837478, PMID:11688989
